Pathway figure: Although distal 11q copy number loss, from band 11q14 to 11qter has been reported in many types of tumors, its significance had not been investigated until our previous study ()
Paper: Targeted Inhibition of ATR or CHEK1 Reverses Radioresistance in Oral Squamous Cell Carcinoma Cells with Distal Chromosome Arm 11q Loss. Madhav Sankunny, et al. Genes Chromosomes Cancer. ;53(2):129-143. PMC4216593, F8
Text mining of the figure suggests these Homo sapiens genes: CHEK2, ATM, ATR, CHEK1

Caption: Although distal 11q copy number loss, from band 11q14 to 11qter has been reported in many types of tumors, its significance had not been investigated until our previous study (). Copy number loss appears to be centered around 11q22 to 11q23, in the vicinity of the ATM gene. We showed copy number loss of the region from 11q21 to 11q24 in about 25% of OSCC, breast and ovarian primary tumors and a high frequency of loss in OSCC cell lines (). The Broad Institute TCGA and Tumorscape websites support our observations, showing ATM copy number loss in about 20–25% of all cancers and frequencies of loss as high as 54% in cutaneous melanomas and 48% in invasive breast adenocarcinomas and HNSCC. We showed previously that distal 11q loss is associated with resistance to radiation therapy and our current results confirm and extend this finding (). AT cells, lacking a functional ATM protein, are radiosensitive because the presence of ATM protein 1 h post-irradiation is essential for the survival of cells (). In contrast, tumor cells with distal 11q loss retain some ATM expression that based on our results, is sufficient to provide the cells the ability to ‘repair’ their DSB and survive IR treatment. AT cells that lack ATM protein upregulate the ATR-CHEK1 pathway resulting in a prolonged G2M arrest (). Similarily we observed upregulation of the ATR-CHEK1 pathway and cell cycle arrest in the S and G2M phases after IR treatment of tumor cells with distal 11q loss. S/G2M arrest and subsequent repair prevents the entry into mitosis of cells with DNA damage, which would lead to mitotic catastrophe. Instead, these cells seem to ‘repair’ the damaged DNA, enabling survival and resulting in decreased sensitivity to IR. Knockdown of the ATR-CHEK1 pathway using siRNA or the Pfizer CHEK1 inhibitor resulted in resensitization of the cells with distal 11q loss to IR, which led to cell death by mitotic catastrophe (). Since CHEK1 inhibitors are being developed by several companies, our results suggest that distal 11q loss (with particular emphasis on ATM copy number loss) may be a useful companion diagnostic biomarker to select the subgroup of OSCC patients expected to respond poorly to radiation therapy, but better to combined radiation therapy and CHEK1 or ATR inhibition.
